# stemmadenine O-acetyltransferase
KEGG ortholog K27791
Symbol: SAT
EC: 2.3.1.323

Reactions catalysed
- Stemmadenine + Acetyl-CoA <=> Stemmadenine acetate + CoA (R13343)

Pathways
- Indole alkaloid biosynthesis (map00901)
- Metabolic pathways (map01100)
- Biosynthesis of secondary metabolites (map01110)

Modules
- Vinblastine biosynthesis, geissoschizine => vinblastine (M00965)

Functional classification
- Enzymes > 2. Transferases > 2.3  Acyltransferases > 2.3.1  Transferring groups other than aminoacyl groups > 2.3.1.323  stemmadenine O-acetyltransferase

References
- Qu Y et al. Solution of the multistep pathway for assembly of corynanthean, strychnos, iboga, and aspidosperma monoterpenoid indole alkaloids from 19E-geissoschizine. Proc Natl Acad Sci U S A 115:3180-3185 (2018) doi:10.1073/pnas.1719979115
